L-lysine biosynthesis via DAP pathway in Bacillus cereus (strain AH187)

Class: Amino-acid biosynthesis

Sub-pathway: (S)-tetrahydrodipicolinate from L-aspartate
Step 4 of 4: 4-hydroxy-tetrahydrodipicolinate reductase, gene dapB (BCAH187_A1699), UniProt B7HL46, EC 1.17.1.8
  (S)-2,3,4,5-tetrahydrodipicolinate + NAD(+) + H2O = (2S,4S)-4-hydroxy-2,3,4,5-tetrahydrodipicolinate + NADH + H(+) [RHEA:35323]
  (S)-2,3,4,5-tetrahydrodipicolinate + NADP(+) + H2O = (2S,4S)-4-hydroxy-2,3,4,5-tetrahydrodipicolinate + NADPH + H(+) [RHEA:35331]
  Location: Cytoplasm
  Evidence for the pathway: by sequence model

Sub-pathway: LL-2,6-diaminopimelate from (S)-tetrahydrodipicolinate (acetylase route)
Step 1 of 3: 2,3,4,5-tetrahydropyridine-2,6-dicarboxylate N-acetyltransferase, gene dapH (BCAH187_A4101), UniProt B7HMV2, EC 2.3.1.89
  (S)-2,3,4,5-tetrahydrodipicolinate + acetyl-CoA + H2O = L-2-acetamido-6-oxoheptanedioate + CoA [RHEA:13085]
  Function: Catalyzes the transfer of an acetyl group from acetyl-CoA to tetrahydrodipicolinate.
  Evidence for the pathway: by sequence model
Step 3 of 3: N-acetyldiaminopimelate deacetylase, gene BCAH187_A4100, UniProt B7HMV1, EC 3.5.1.47
  N-acetyl-(2S,6S)-2,6-diaminopimelate + H2O = (2S,6S)-2,6-diaminopimelate + acetate [RHEA:20405]
  Evidence for the pathway: by sequence model

Sub-pathway: DL-2,6-diaminopimelate from LL-2,6-diaminopimelate
Step 1 of 1: Diaminopimelate epimerase, gene dapF (BCAH187_A5079), UniProt B7HUS8, EC 5.1.1.7
  (2S,6S)-2,6-diaminopimelate = meso-2,6-diaminopimelate [RHEA:15393]
  Location: Cytoplasm
  Function: Catalyzes the stereoinversion of LL-2,6-diaminopimelate (L,L-DAP) to meso-diaminopimelate (meso-DAP), a precursor of L-lysine and an essential component of the bacterial peptidoglycan.
  Evidence for the pathway: by sequence model
